JUND (JunD proto-oncogene, AP-1 transcription factor subunit)
Homo sapiens, HTRIdb

Content: experimentally verified transcription factor binding to human genes, grouped by technique and paper

Chromatin Immunoprecipitation, PMID 17510411 (1):
DNAJB4

Chromatin Immunoprecipitation, PMID 20460526 (1):
- SAT1 (spermidine/spermine N1-acetyltransferase 1)

Chromatin Immunoprecipitation, PMID 21473742 (1):
RHOH

Electrophoretic Mobility Shift Assay, PMID 10406964 (1):
CLU

Electrophoretic Mobility Shift Assay, PMID 10441483 (1):
GCLM

Electrophoretic Mobility Shift Assay, PMID 10760799 (1):
- CCL5 (C-C motif chemokine ligand 5)

Electrophoretic Mobility Shift Assay, PMID 10816578 (1):
- IVL (involucrin)

Electrophoretic Mobility Shift Assay, PMID 11160303 (1):
- CD40LG (CD40 ligand)

Electrophoretic Mobility Shift Assay, PMID 11234878 (1):
PLAUR

Electrophoretic Mobility Shift Assay, PMID 12622720 (1):
MMP12

Electrophoretic Mobility Shift Assay, PMID 16545679 (1):
- NQO2 (N-ribosyldihydronicotinamide:quinone dehydrogenase 2)

Electrophoretic Mobility Shift Assay, PMID 17084916 (1):
GADD45A

Electrophoretic Mobility Shift Assay, PMID 9651321 (1):
CSTA
